MNXR198313: Fatty Acid Beta Oxidation Trans (C16:2->C14:2), Mitochondrial

Reaction: NADH + acetyl-CoA + FADH2 + Trans5,8Tetradecadienoyl Coenzyme A + 3 H(+) = FAD + (7E,10E)-hexadecadienoyl-CoA(4-) + CoA + NAD(+) + H2O
Mass and charge balanced.
Compounds:
- NADH (MNXM10; chebi:57945), C21H27N7O14P2, charge -2, SMILES NC(=O)C1=CN([C@@H]2O[C@H](COP(=O)([O-])OP(=O)([O-])OC[C@H]3O[C@@H](N4C=NC5=C4N=CN=C5N)[C@H](O)[C@@H]3O)[C@@H](O)[C@H]2O)C=CC1
- acetyl-CoA (MNXM1104266; chebi:57288), C23H34N7O17P3S, charge -4, SMILES CC(=O)SCCNC(=O)CCNC(=O)[C@H](O)C(C)(C)COP(=O)([O-])OP(=O)([O-])OC[C@H]1O[C@@H](N2C=NC3=C2N=CN=C3N)[C@H](O)[C@@H]1OP(=O)([O-])[O-]
- FADH2 (MNXM1105762; chebi:58307), C27H33N9O15P2, charge -2, SMILES CC1=CC2=C(C=C1C)N(C[C@H](O)[C@H](O)[C@H](O)COP(=O)([O-])OP(=O)([O-])OC[C@H]1O[C@@H](N3C=NC4=C3N=CN=C4N)[C@H](O)[C@@H]1O)C1=C(N2)C(=O)NC(=O)N1
- Trans5,8Tetradecadienoyl Coenzyme A (MNXM1364053; biggM:ttetddcoa), C35H54N7O17P3S, charge -4, SMILES CCCCC/C=C\C/C=C\CCCC(=O)SCCNC(=O)CCNC(=O)C(O)C(C)(C)COP(=O)([O-])OP(=O)([O-])OCC1OC(N2C=NC3=C(N)N=CN=C32)C(O)C1OP(=O)([O-])[O-]
- H(+) (MNXM1; mnx:PROTON), H, charge 1, SMILES [H+]
- FAD (MNXM1364149; chebi:57692), C27H33N9O15P2, charge 0, SMILES CC1=CC2=C(C=C1C)N(C[C@H](O)[C@H](O)[C@H](O)COP(=O)(O)OP(=O)(O)OC[C@H]1O[C@@H](N3C=NC4=C3N=CN=C4N)[C@H](O)[C@@H]1O)C1=NC(=O)NC(=O)C1=N2
- (7E,10E)-hexadecadienoyl-CoA(4-) (MNXM1372158; chebi:234204), C37H58N7O17P3S, charge -4, SMILES CCCCC/C=C/C/C=C/CCCCCC(=O)SCCNC(=O)CCNC(=O)[C@H](O)C(C)(C)COP(=O)([O-])OP(=O)([O-])OC[C@H]1O[C@@H](N2C=NC3=C2N=CN=C3N)[C@H](O)[C@@H]1OP(=O)([O-])[O-]
- CoA (MNXM727276; chebi:57287), C21H32N7O16P3S, charge -4, SMILES CC(C)(COP(=O)([O-])OP(=O)([O-])OC[C@H]1O[C@@H](N2C=NC3=C2N=CN=C3N)[C@H](O)[C@@H]1OP(=O)([O-])[O-])[C@@H](O)C(=O)NCCC(=O)NCCS
- NAD(+) (MNXM8; chebi:57540), C21H26N7O14P2, charge -1, SMILES NC(=O)C1=CC=C[N+]([C@@H]2O[C@H](COP(=O)([O-])OP(=O)([O-])OC[C@H]3O[C@@H](N4C=NC5=C4N=CN=C5N)[C@H](O)[C@@H]3O)[C@@H](O)[C@H]2O)=C1
- H2O (WATER; mnx:WATER), H2O, charge 0, SMILES [H]O[H]

The same reaction in each source database:
- BiGG FAOXTC162TC142m (Fatty Acid Beta Oxidation Trans (C16:2->C14:2), Mitochondrial): Acetyl-CoA + Flavin adenine dinucleotide reduced + H+ + Nicotinamide adenine dinucleotide - reduced + Trans5,8Tetradecadienoyl Coenzyme A = Coenzyme A + Flavin adenine dinucleotide oxidized + H2O H2O + Nicotinamide adenine dinucleotide + Trans7,10-Hexadecadienoyl Coenzyme A
